RHEA:52156: phenylacetaldehyde oxime monooxygenase

Enzyme classification: EC 1.14.14.44, phenylacetaldehyde oxime monooxygenase
Equation: (E)-phenylacetaldehyde oxime + reduced [NADPH--hemoprotein reductase] + O2 = (R)-mandelonitrile + oxidized [NADPH--hemoprotein reductase] + 2 H2O + H(+)
Left side:
- (E)-phenylacetaldehyde oxime: CHEBI:47793; formula C8H9NO, charge 0; SMILES O/N=C/Cc1ccccc1
- reduced [NADPH--hemoprotein reductase]: GENERIC:11964; reactive part FMNH2 (CHEBI:57618)
- O2 [dioxygen]: CHEBI:15379; formula O2, charge 0; SMILES O=O
Right side:
- (R)-mandelonitrile: CHEBI:18450; formula C8H7NO, charge 0; SMILES N#C[C@H](O)c1ccccc1
- oxidized [NADPH--hemoprotein reductase]: GENERIC:11965; reactive part FMN (CHEBI:58210)
- H(+) [hydron]: CHEBI:15378; formula H, charge 1; SMILES [H+]
- 2 x H2O [water]: CHEBI:15377; formula H2O, charge 0; SMILES O
Reaction SMILES (left to right): O/N=C/CC1=CC=CC=C1.CC1=C(C)C=C2C(=C1)NC1=C(NC(=O)NC1=O)N2C[C@H](O)[C@H](O)[C@H](O)COP(=O)([O-])[O-].O=O>>N#C[C@H](O)C1=CC=CC=C1.CC1=C(C)C=C2C(=C1)/N=C1/C(=O)[N-]C(=O)N=C1N2C[C@H](O)[C@H](O)[C@H](O)COP(=O)([O-])[O-].[H]O[H].[H]O[H].[H+]
Status: approved, chemically balanced.
Cross-references: MetaCyc RXN-18096; KEGG R11732
Comment: Multi-step reaction: RHEA:52160 + RHEA:20069 + RHEA:52164

Enzymes curated in Swiss-Prot (1 proteins, 1 organisms):
- Prunus mume (Japanese apricot) (Armeniaca mume): CYP71AN24, Phenylacetaldehyde oxime monooxygenase CYP71AN24 (A0A068Q609; experimental; PMID:25015725)

Literature: PMID:25015725
